MNXR197162: reaction in the MetaNetX namespace

Reaction: 4-(1-methyl-5-hydroxy-2-pyrrolidinyl)-3-oxobutanoate methyl ester (MNXM10155) = ecgonone methyl ester (MNXM1372615) + H2O (WATER)
Mass and charge balanced.
Compounds:
- 4-(1-methyl-5-hydroxy-2-pyrrolidinyl)-3-oxobutanoate methyl ester (MNXM10155; metacycM:CPD-9774), C10H18NO4, charge 1, SMILES COC(=O)CC(=O)CC1CCC(O)[NH+]1C
- ecgonone methyl ester (MNXM1372615; chebi:66941), C10H16NO3, charge 1, SMILES COC(=O)[C@H]1C(=O)C[C@@H]2CC[C@H]1[NH+]2C
- H2O (WATER; mnx:WATER), H2O, charge 0, SMILES [H]O[H]

The same reaction in each source database:
- MetaCyc RXN-9199: 4-(1-methyl-5-hydroxy-2-pyrrolidinyl)-3-oxobutanoate methyl ester => H+ + methyl ecgonone + H2O
